INPP4B (Homo sapiens): relations recorded in Comparative Toxicogenomics Database
Pathway Commons computed the links between genes from records about chemicals. Many just mean that two genes share a chemical or a treatment in the cited papers.

INPP4B has its expression controlled by EGF [PMID 24758408]; NOG [PMID 27188386]; TGFB1 [PMID 30165855].
INPP4B is affected by (-)-demecolcine [PMID 23649840]; 1-nitropyrene [PMID 19041380]; 17beta-estradiol [PMID 21795739, 23019147, 24758408, 30165855]; 17beta-hydroxy-5alpha-androstan-3-one [PMID 29581250]; 2,3,7,8-tetrachlorodibenzodioxine [PMID 20106945, 32109520, 34747641]; Arsenic [PMID 25304211, 32525701]; CGP 52608 [PMID 28238834]; Copper [PMID 20971185]; Lactic Acid [PMID 30851411]; O-methyleugenol [PMID 32234424]; Resveratrol [PMID 18586690, 19167446]; Vincristine [PMID 23649840]; Zinc deficiency [PMID 18593933]; aflatoxin B1 [PMID 27153756]; all-trans-retinoic acid [PMID 23830798]; aristolochic acid A [PMID 33212167]; atrazine [PMID 22378314]; benzene [PMID 19162166]; benzo[a]pyrene [PMID 22316170, 27901495]; benzo[a]pyrene diol epoxide I [PMID 20382639]; bisphenol A [PMID 28505145, 29275510, 30816183, 31601247, 32528016]; butanal [PMID 26079696]; calcitriol [PMID 16002434, 26485663]; cisplatin [PMID 27392435]; coumestrol [PMID 19167446].
INPP4B is affected by crocidolite asbestos [PMID 25351596]; cyclosporin A [PMID 20106945]; dorsomorphin [PMID 27188386]; doxorubicin [PMID 29803840]; formaldehyde [PMID 27664576]; genistein [PMID 15378649]; hydroquinone [PMID 31256213]; hydroquinone O-beta-D-glucopyranoside [PMID 17103032]; isotretinoin [PMID 20436886]; methylparaben [PMID 31745603]; panobinostat [PMID 27188386]; phenylmercury acetate [PMID 26272509, 27188386]; potassium chromate [PMID 22714537]; progesterone [PMID 20864642, 21795739]; raloxifene hydrochloride [PMID 14699072]; rotenone [PMID 33512557]; silicon dioxide [PMID 34973136]; sodium arsenite [PMID 29301061, 34032870]; testosterone [PMID 33359661]; trichostatin A [PMID 24935251, 26272509, 27188386]; valproic acid [PMID 23179753, 24383497, 24935251, 25979313, 26272509, 27188386 and 2 more]; vorinostat [PMID 27188386].
INPP4B is in a complex with RORA.